Organism: Homo sapiens

Regulation collected from pathway and interaction resources:
1. AR (Androgen receptor) regulates transcription of [this gene product] [HTRIdb; PMID 20610535]

Intercellular roles and location: intracellular

Target: MRNIP
Identifier: Q6NTE8
Protein name: MRN complex-interacting protein